Curated chemical-gene interactions, Comparative Toxicogenomics Database
Organism: Xenopus laevis

Interactions in context:
- the compound inhibits the reaction [[6-fluorotestosterone co-treated with Norgestrel] binds to and results in increased activity of AR.L protein] (PMID 33049310)
- the compound binds to and results in increased activity of ESR2.L protein (PMID 33049310)

Compound: dithiopyr (MeSH C071869)
